MNXR203377: reaction in the MetaNetX namespace

Reaction: S-adenosyl-L-homocysteine (MNXM1102167) + restrictinol (MNXM1411894) + H(+) (MNXM1) = S-adenosyl-L-methionine (MNXM1363767) + desmethylrestrictinol (MNXM1411893)
Mass and charge balanced.

The same reaction in each source database:
- Rhea 81531: desmethylrestrictinol + S-adenosyl-L-methionine = restrictinol + S-adenosyl-L-homocysteine + H(+)
